Ortholog: translocator protein
KEGG ortholog K05770
Symbol: TSPO, BZRP

## Pathways
* Neuroactive ligand-receptor interaction (map04080)
* Apoptosis - fly (map04214)
* Cholesterol metabolism (map04979)
* Human T-cell leukemia virus 1 infection (map05166)

## Functional classification
* KEGG Orthology (KO) > Brite Hierarchies > Protein families: signaling and cellular processes > Transporters
* Transporters > Other transporters > Others

## Genes in model organisms
* Homo sapiens (human): TSPO
* Mus musculus (house mouse): Tspo
* Drosophila melanogaster (fruit fly): Tspo
* Caenorhabditis elegans (nematode): tspo-1
* Arabidopsis thaliana (thale cress): TSPO
* Bacillus subtilis subsp. subtilis 168: ytaB
* Rattus norvegicus (rat): Tspo
* Danio rerio (zebrafish): tspo
* Schizosaccharomyces pombe (fission yeast): tsp0
* Oryza sativa japonica (Japanese rice): 9271175
* Synechocystis sp. PCC 6803: sll1845

## Cross-references
* COG: COG3476
* GO: 0008503
* TC: 9.A.24

## References
* Riond J et al. Molecular cloning and chromosomal localization of a human peripheral-type benzodiazepine receptor. Eur J Biochem 195:305-11 (1991) PMID:1847678
